Olfr1246 (MGI:MGI:3031080)
Organism: Mus musculus
Type: Gene Ontology causal activity model

Annotated activities:
- Or4a73 acts causally upstream of or within G protein-coupled receptor signaling pathway [sequence alignment: PMID 14611657]
- Or4a73 acts causally upstream of or within sensory perception of smell [sequence alignment: PMID 14611657]
- Or4a73 has olfactory receptor activity [sequence alignment: PMID 14611657]
Other statements:
- Or4a73 (located in membrane) [sequence alignment: PMID 14611657]